phycoerythrobilin biosynthesis I

Organisms with evidence: Gloeobacter violaceus, Pseudomonas aeruginosa, Neisseria meningitidis, Synechocystis sp. PCC 6803, Arabidopsis thaliana, Corynebacterium diphtheriae, Nostoc sp. PCC 7120 = FACHB-418, Parasynechococcus marenigrum WH 8102, Prochlorococcus phage P-SSM2, Synechococcus sp. WH 8020
Source: MetaCyc
The source copy stores no step order; order and directions below are inferred from shared metabolites.

Identifier: PWY-5915
Pathway class: Phycobilin Biosynthesis
Expected taxonomic range: Cyanobacteriota
Key reactions: 15,16-dihydrobiliverdin:ferredoxin oxidoreductase; phycoerythrobilin:ferredoxin oxidoreductase

Steps:
1. protoheme + 3 oxygen + 6 reduced ferredoxin [iron-sulfur] cluster + 8 H+ => (Z,Z)-biliverdin-IX α + Fe2+ + carbon monoxide + 6 oxidized ferredoxin [iron-sulfur] cluster + 3 H2O (EC 1.14.15.20; RXN-17523)
   enzyme: heme oxygenase [Gloeobacter violaceus], encoded by ho1 (Q7NNK1)
   enzyme: heme oxygenase [Pseudomonas aeruginosa], encoded by bphO (Q9HWR4); cofactors: heme b
   enzyme: heme oxygenase [Neisseria meningitidis], encoded by hemO (Q9RGD9); cofactors: heme b
   enzyme: heme oxygenase [Synechocystis sp. PCC 6803], encoded by pbsA1 (sll1184)
   enzyme: heme oxygenase, gene not recorded
   enzyme: heme oxygenase [Arabidopsis thaliana], encoded by HO1 (At2g26670), HO3 (At1g69720), HO4 (At1g58300); located in chloroplast
   enzyme: heme oxygenase [Corynebacterium diphtheriae], encoded by hmuO (DIP1669); cofactors: heme b
   enzyme: heme oxygenase [Nostoc sp. PCC 7120], encoded by pbsA1 (all1897)
   enzyme: heme oxygenase [Parasynechococcus marenigrum WH 8102], encoded by ho1 (Q7U9T2)
   enzyme: heme oxygenase [Prochlorococcus phage P-SSM2], encoded by ho1
2. (Z,Z)-biliverdin-IX α + 2 reduced ferredoxin [iron-sulfur] cluster + 2 H+ => 15,16-dihydrobiliverdin + 2 oxidized ferredoxin [iron-sulfur] cluster (EC 1.3.7.2; 1.3.7.2-RXN)
   enzyme: 15,16-dihydrobiliverdin:ferredoxin oxidoreductase [Parasynechococcus marenigrum WH 8102], encoded by pebA (SYNW2020)
   enzyme: 15,16-dihydrobiliverdin:ferredoxin oxidoreductase [Synechococcus sp. WH 8020], encoded by pebA (Q02189)
3. 15,16-dihydrobiliverdin + 2 reduced ferredoxin [iron-sulfur] cluster + 2 H+ => (3Z)-phycoerythrobilin + 2 oxidized ferredoxin [iron-sulfur] cluster (EC 1.3.7.3; 1.3.7.3-RXN)
   enzyme: phycoerythrobilin:ferredoxin oxidoreductase [Parasynechococcus marenigrum WH 8102], encoded by pebB (SYNW2021)
   enzyme: phycoerythrobilin:ferredoxin oxidoreductase [Synechococcus sp. WH 8020], encoded by pebB (Q02190)
4. (3Z)-phycoerythrobilin => (2R,3E)-phycoerythrobilin (EC 5.2.1.-; RXN-15985; spontaneous)

Genes (10): ho1, bphO, hemO, pbsA1, HO1, hmuO, HO3, HO4, pebA, pebB
